E2F8: innate immunity interactions
Curated in InnateDB. Organism: Homo sapiens.

APP interacts with E2F8 (physical association). protein array, PMID 21832049